E2f1 (MGI:MGI:101941)
Organism: Mus musculus
Type: Gene Ontology causal activity model

Annotated activities:
- E2f1 has DNA binding [sequence orthology: PMID 15073182]
- E2f1 has DNA-binding transcription factor activity [direct assay: PMID 10779331]
- E2f1 acts causally upstream of or within forebrain development (results in development of cerebral cortex) [mutant phenotype: PMID 15525772]
- E2f1 acts causally upstream of or within cellular response to xenobiotic stimulus [direct assay: PMID 24726645]
- E2f1 acts causally upstream of or within regulation of DNA-templated transcription [direct assay: PMID 14667810]
- E2f1 acts causally upstream of or within intrinsic apoptotic signaling pathway by p53 class mediator [direct assay: PMID 11095619]
- E2f1 acts causally upstream of or within positive regulation of transcription by RNA polymerase II (input Ei24) [direct assay: PMID 24014029]
- E2f1 acts causally upstream of or within positive regulation of transcription by RNA polymerase II (input Pola1) [direct assay: PMID 11004506]
- E2f1 acts causally upstream of or within lens fiber cell apoptotic process [direct assay: PMID 11095619]
- E2f1 acts causally upstream of or within anoikis [direct assay: PMID 14667810]
- E2f1 acts causally upstream of or within positive regulation of DNA-templated transcription [direct assay: PMID 15722552]
- E2f1 acts causally upstream of or within positive regulation of transcription by RNA polymerase II [genetic interaction: PMID 7797074]
- E2f1 acts causally upstream of or within regulation of cell cycle [direct assay: PMID 11095619]
- E2f1 has protein binding; input Ndn [physical interaction: PMID 12198120]
- E2f1 has protein binding; input Magel2 [physical interaction: PMID 14593116]
- E2f1 has protein binding; input Nsmce3 [physical interaction: PMID 14593116]
- E2f1 has protein binding; input Tfdp1 [physical interaction: PMID 15448153]
- E2f1 has transcription cis-regulatory region binding; input Ei24 [direct assay: PMID 24014029]
Other statements:
- E2f1 (located in cytoplasm) [direct assay: PMID 8918469]
- E2f1 (located in nucleus) [direct assay: PMID 10082561]
- E2f1 (part of transcription regulator complex) [direct assay: PMID 10082561]